A glycan

Properties
- Composition: (GDP-Man)1

Pathways
- Lipoarabinomannan (LAM) biosynthesis (map00571)

Name of this glycan: GDP-D-mannose
KEGG glycan G10614
Also called: GDP-mannose; (GDP-Man)1

Comment
- Same as: C00096
